Complex: Cry2-Per3 complex
Organism: Mus musculus
Complex Portal accession: CPX-3218
Assembly: Heterodimer

Gradually accumulates in the nucleus to negatively regulate CLOCK-BMAL (CPX-3225, CPX-3228) -dependent transactivation of genes in a delayed negative feedback mechanism which generates circadian rhythms. Phosphorylation of PER3 by CSNK1D/CSNK1E (Q9DC28/Q9JMK2) effects stability and nuclear localisation of the complex. Phosphorylation of CRY2 Ser-71 stimulates the direct binding of FBXL3 (Q8C4V4), targeting it for ubiquitin-mediated degradation.

Properties: May bind FAD and zinc (see CRY1-PER2 complex, CPX-3209).

Gene Ontology: circadian regulation of gene expression (GO:0032922); negative regulation of transcription, DNA-templated (GO:0045892); negative regulation of circadian rhythm (GO:0042754); Cry-Per complex (GO:1990512)

Components:
1. Per3 (Period circadian protein homolog 3, UniProt O70361), 1 copy
2. Cry2 (Cryptochrome-2, UniProt Q9R194), 1 copy

Evidence: biological system reconstruction evidence based on paralogy evidence used in manual assertion (ECO:0005546)
References: PMID 23887727